CTNNB1: innate immunity interactions
Curated in InnateDB. Organism: Homo sapiens.

- AR physically interacts with CTNNB1 (physical interaction). pull down, PMID 12588987; gst pull down, kidney cell line, PMID 16428447; two hybrid, PMID 14593076; pull down, PMID 12944908; pull down, PMID 12799378; pull down, PMID 11792709; two hybrid, PMID 15256534; two hybrid, PMID 11792709; pull down, PMID 22187462
- CDH1 interacts with CTNNB1 (physical association). anti bait coimmunoprecipitation, PMID 12640114; coimmunoprecipitation, PMID 7954478; affinity chromatography technology, PMID 12169098; affinity chromatography technology, PMID 9819408; affinity chromatography technology, PMID 12830000; affinity chromatography technology, PMID 15023525; affinity chromatography technology, PMID 9535896; affinity chromatography technology, PMID 12061792; affinity chromatography technology, PMID 11245482; affinity chromatography technology, PMID 7542250; affinity chromatography technology, PMID 11254878; affinity chromatography technology, PMID 9405455; affinity chromatography technology, PMID 11712088; affinity chromatography technology, PMID 7954478; affinity chromatography technology, PMID 10381631; affinity chromatography technology, PMID 18593907; affinity chromatography technology, PMID 12640114; affinity chromatography technology, PMID 8227214; affinity chromatography technology, PMID 12634428; affinity chromatography technology, PMID 11960376; affinity chromatography technology, PMID 7876318; affinity chromatography technology, PMID 11113628; affinity chromatography technology, PMID 9233779; affinity chromatography technology, PMID 10772923; anti bait coimmunoprecipitation, epithelial cell, bronchial epithelial cell line, PMID 16546130; affinity chromatography technology, PMID 22715382; affinity chromatography technology, PMID 16125672; affinity chromatography technology, PMID 17220478; affinity chromatography technology, PMID 22158051; affinity chromatography technology, PMID 16212417; anti bait coimmunoprecipitation, PMID 18593713; proximity ligation assay, PMID 24424122; affinity chromatography technology, PMID 16574648; affinity chromatography technology, PMID 24798214; anti tag coimmunoprecipitation, PMID 22056988
- CDH24 physically interacts with CTNNB1 (physical interaction). anti tag coimmunoprecipitation, epithelial cell, epidermis, PMID 12734196
- CDK6 physically interacts with CTNNB1 (physical interaction). coimmunoprecipitation, kidney cell line, PMID 17208333
- CLU physically interacts with CTNNB1 (physical interaction; CLU dna). chromatin immunoprecipitation assays, epithelial cell, colorectal adenocarcinoma cell line, PMID 15735679
- CTNNB1 interacts with AURKA (physical association). chromatin immunoprecipitation assays, epithelial cell, breast adenocarcinoma cell line, PMID 19652203
- CTNNB1 interacts with BTRC (physical association). anti tag coimmunoprecipitation, PMID 16376880; anti tag coimmunoprecipitation, kidney cell line, PMID 18354482; anti tag coimmunoprecipitation, kidney cell line, PMID 17053147; affinity chromatography technology, PMID 14516475; affinity chromatography technology, PMID 16798748; anti bait coimmunoprecipitation, PMID 20531388; anti tag coimmunoprecipitation, PMID 20531388; affinity chromatography technology, PMID 10228155; affinity chromatography technology, PMID 10074433; affinity chromatography technology, PMID 18354482; affinity chromatography technology, PMID 18650423; affinity chromatography technology, PMID 20531388; affinity chromatography technology, PMID 22912335; affinity chromatography technology, PMID 19061640; affinity chromatography technology, PMID 21466614; affinity chromatography technology, PMID 22017875; affinity chromatography technology, PMID 19150432; affinity chromatography technology, PMID 14706645; affinity chromatography technology, PMID 19966869; affinity chromatography technology, PMID 10023660; affinity chromatography technology, PMID 17053147; affinity chromatography technology, PMID 22682247; affinity chromatography technology, PMID 24469040; affinity chromatography technology, PMID 24501426; affinity chromatography technology, PMID 24451375; affinity chromatography technology, PMID 25149538; anti bait coimmunoprecipitation, PMID 24561623
- CTNNB1 interacts with Btrc (physical association). anti tag coimmunoprecipitation, epithelial cell, cervical cancer cell line, PMID 15743413; affinity chromatography technology, PMID 9990852
- CTNNB1 interacts with CCL7 (physical association). electrophoretic mobility supershift assay, epithelial cell, colorectal adenocarcinoma cell line, PMID 11118053
- CTNNB1 interacts with CD36 (physical association). chromatin immunoprecipitation assay, macrophage, peripheral blood mononuclear cell, PMID 25721714
- CTNNB1 interacts with CTBP1 (physical association). anti bait coimmunoprecipitation, epithelial cell, colorectal adenocarcinoma cell line, PMID 15525529; affinity chromatography technology, PMID 15525529
- CTNNB1 interacts with Cebpa (physical association; Cebpa dna). anti tag coimmunoprecipitation, epithelial cell, embryonic kidney cell line, PMID 12861022
- CTNNB1 interacts with FGF20 (physical association; FGF20 dna). chromatin immunoprecipitation assays, epithelial cell, colonic cancer cell line, PMID 17344318; cross-linking study, PMID 15592430
- CTNNB1 interacts with IFIT1 (physical association; IFIT1 dna). chromatin immunoprecipitation assay, epithelial cell, embryonic kidney cell line, PMID 21952047
- CTNNB1 interacts with ITGA10 (physical association; ITGA10 dna). chromatin immunoprecipitation assay, epithelial cell, large cell lung cancer cell line, PMID 26515729
- CTNNB1 interacts with ITGA11 (physical association; ITGA11 dna). chromatin immunoprecipitation assay, epithelial cell, large cell lung cancer cell line, PMID 26515729
- CTNNB1 interacts with ITGA2 (physical association; ITGA2 dna). chromatin immunoprecipitation assay, epithelial cell, large cell lung cancer cell line, PMID 26515729
- CTNNB1 interacts with ITGA3 (physical association; ITGA3 dna). chromatin immunoprecipitation assay, epithelial cell, large cell lung cancer cell line, PMID 26515729
- CTNNB1 interacts with ITGA4 (physical association; ITGA4 dna). chromatin immunoprecipitation assay, epithelial cell, large cell lung cancer cell line, PMID 26515729
- CTNNB1 interacts with ITGB1 (physical association; ITGB1 dna). chromatin immunoprecipitation assay, epithelial cell, large cell lung cancer cell line, PMID 26515729
- CTNNB1 interacts with ITGB6 (physical association; ITGB6 dna). chromatin immunoprecipitation assay, epithelial cell, breast adenocarcinoma cell line, PMID 26515729
- CTNNB1 interacts with ITGB8 (physical association; ITGB8 dna). chromatin immunoprecipitation assay, epithelial cell, breast adenocarcinoma cell line, PMID 26515729
- CTNNB1 interacts with Irf3 (physical association). anti tag coimmunoprecipitation, epithelial cell, embryonic kidney cell line, PMID 20453844
- CTNNB1 interacts with LEF1 (physical association). pull down, PMID 15728254; affinity chromatography technology, PMID 16204248; affinity chromatography technology, PMID 15684397; affinity chromatography technology, PMID 12748295; affinity chromatography technology, PMID 11835406; affinity chromatography technology, PMID 10958684; affinity chromatography technology, PMID 12077367; affinity chromatography technology, PMID 18296023; affinity chromatography technology, PMID 9419974; affinity chromatography technology, PMID 15525529; anti bait coimmunoprecipitation, PMID 20123964
- CTNNB1 interacts with MAPK8 (physical association). anti tag coimmunoprecipitation, epithelial cell, embryonic kidney cell line, PMID 19667122; affinity chromatography technology, PMID 19667122
- CTNNB1 interacts with MUC1 (physical association). affinity chromatography technology, PMID 11152665; affinity chromatography technology, PMID 9819408; affinity chromatography technology, PMID 9139698; affinity chromatography technology, PMID 12618757; affinity chromatography technology, PMID 11483589; affinity chromatography technology, PMID 11877440; anti bait coimmunoprecipitation, epithelial cell, bronchial epithelial cell line, PMID 16546130
- CTNNB1 interacts with MYC (physical association; MYC dna). chromatin immunoprecipitation assays, epithelial cell, breast adenocarcinoma cell line, PMID 19652203; chromatin immunoprecipitation assays, epithelial cell of lung, large cell neuroendocrine carcinoma cell, PMID 18593917; chromatin immunoprecipitation assay, epithelial cell, colorectal cancer cell line, PMID 25659031
- CTNNB1 interacts with MYC (physical association; MYC rna). chromatin immunoprecipitation assays, epithelial cell, breast adenocarcinoma cell line, PMID 19652203; chromatin immunoprecipitation assays, epithelial cell of lung, large cell neuroendocrine carcinoma cell, PMID 18593917; chromatin immunoprecipitation assay, epithelial cell, colorectal cancer cell line, PMID 25659031
- CTNNB1 interacts with POU3F2 (transcriptional regulation; POU3F2 dna). chromatin immunoprecipitation assays, melanoma cell line, PMID 15024079
- CTNNB1 interacts with PPARG (physical association). anti bait coimmunoprecipitation, macrophage, peripheral blood mononuclear cell, PMID 25721714
- CTNNB1 interacts with PRKCA (physical association). coimmunoprecipitation, epithelial cell, embryonic kidney cell line, PMID 21952047; affinity chromatography technology, PMID 21949397; anti bait coimmunoprecipitation, PMID 21952047
- CTNNB1 interacts with RELA (physical association). anti bait coimmunoprecipitation, chondrocyte, cartilage, PMID 22328140; anti tag coimmunoprecipitation, epithelial cell, embryonic kidney cell line, PMID 23785285
- CTNNB1 interacts with SMAD2 (physical association). anti bait coimmunoprecipitation, pulmonary artery smooth muscle cell line, PMID 18952601; affinity chromatography technology, PMID 20571128; affinity chromatography technology, PMID 12000714
- CTNNB1 interacts with TCF7L2 (physical association). solid phase assay, PMID 10080941; pull down, PMID 16569639; coimmunoprecipitation, PMID 16007074; two hybrid, PMID 15294866; coimmunoprecipitation, PMID 15525529
- CTNNB1 interacts with Tcf7l2 (physical association). anti tag coimmunoprecipitation, epithelial cell, embryonic kidney cell line, PMID 12861022
- CTNNB1 interacts with VEGFA (physical association; VEGFA dna). chromatin immunoprecipitation assay, pulmonary artery smooth muscle cell line, PMID 18952601
- CTNNB1 interacts with YWHAZ (physical association). coimmunoprecipitation, kidney cell line, PMID 17287208; affinity chromatography technology, PMID 22912335; affinity chromatography technology, PMID 15492215
- CTNNB1 physically interacts with AJAP1 (physical interaction). gst pull down, PMID 14595118
- CTNNB1 physically interacts with APC (physical interaction). pull down, PMID 16510874; pull down, PMID 15525529; pull down, PMID 11707392; far western blotting, PMID 8259519; pull down, PMID 12628243; affinity chromatography technology, PMID 15525529; x-ray crystallography, PMID 15327769; two hybrid, PMID 15294866; unspecified method, PMID 15327769; pull down, PMID 15327769
- CTNNB1 physically interacts with AXIN1 (physical interaction). coimmunoprecipitation, kidney cell line, PMID 17208333; two hybrid, PMID 9734785; pull down, PMID 9734785; pull down, PMID 10228155
- CTNNB1 physically interacts with Axin1 (physical interaction). affinity chromatography technology, PMID 10581160
- CTNNB1 physically interacts with BCL9 (physical interaction). gst pull down, PMID 17052462; isothermal titration calorimetry, PMID 17052462; two hybrid, PMID 15294866
- CTNNB1 physically interacts with BIRC7 (physical interaction; BIRC7 dna). chromatin immunoprecipitation assays, epithelial cell, lung cancer cell line, PMID 17660948
- CTNNB1 physically interacts with BTF3 (physical interaction). coimmunoprecipitation, kidney cell line, PMID 15492215
- CTNNB1 physically interacts with BTRC (physical interaction). two hybrid, PMID 10074433; anti tag coimmunoprecipitation, kidney cell line, PMID 10074433; coimmunoprecipitation, kidney cell line, PMID 10074433; anti tag coimmunoprecipitation, kidney cell line, PMID 10023660; pull down, PMID 10228155; pull down, PMID 10074433; enzymatic study, PMID 18851830; pull down, PMID 18851830; unspecified method, PMID 9990852; enzymatic study, PMID 24464578; protein complementation assay, PMID 23514615; enzymatic study, PMID 24912152; coimmunoprecipitation, PMID 15735746
- CTNNB1 physically interacts with Bcl9l (physical interaction). gst pull down, PMID 17052462; isothermal titration calorimetry, PMID 17052462; two hybrid, PMID 15574752; pull down, PMID 15574752
- CTNNB1 physically interacts with CCND1 (physical interaction; CCND1 dna). chromatin immunoprecipitation assays, epithelial cell, colonic cancer cell line, PMID 17344318; electrophoretic mobility supershift assay, epithelial cell, colorectal cancer cell line, PMID 17146436; chromatin immunoprecipitation assays, epithelial cell, colorectal cancer cell line, PMID 17146436; cross-linking study, PMID 15592430
- CTNNB1 physically interacts with CCND1 (physical interaction; CCND1 dna). coimmunoprecipitation, kidney cell line, PMID 17208333
- CTNNB1 physically interacts with CDH1 (physical interaction; CDH1 dna). coimmunoprecipitation, epithelial cell, mammary gland, PMID 16909210; coimmunoprecipitation, epithelial cell, colorectal adenocarcinoma cell line, PMID 16574648; coimmunoprecipitation, epithelial cell, epidermis, PMID 14706341; coimmunoprecipitation, epithelial cell, colorectal adenocarcinoma cell line, PMID 12169098; coimmunoprecipitation, epithelial cell, bronchial epithelial cell line, PMID 12875984; coimmunoprecipitation, epithelial cell, breast cancer cell line, PMID 10652321; coimmunoprecipitation, epithelial cell, breast adenocarcinoma cell line, PMID 9405455; coimmunoprecipitation, epithelial cell, prostate cancer cell line, PMID 11801604; coimmunoprecipitation, kidney cell line, PMID 17524503; coimmunoprecipitation, collecting duct, PMID 11113628; coimmunoprecipitation, melanoma cell line, PMID 11245482; coimmunoprecipitation, epithelial cell, colorectal adenocarcinoma cell line, PMID 17087658; gst pull down, PMID 17087658; unspecified method, PMID 9326449; fluorescent resonance energy transfer, PMID 22850631; coimmunoprecipitation, PMID 16184169; two hybrid, PMID 15294866; affinity chromatography technology, PMID 15542433
- CTNNB1 physically interacts with CDK2 (physical interaction). gst pull down, kidney cell line, PMID 14985333; pull down, PMID 14985333
- CTNNB1 physically interacts with CHUK (physical interaction). anti tag coimmunoprecipitation, fibroblast, kidney cell line, PMID 11527961; gst pull down, epithelial cell, colorectal adenocarcinoma cell line, PMID 11527961; pull down, PMID 11527961; enzymatic study, PMID 12589056
- CTNNB1 physically interacts with CRP (physical interaction; CRP dna). chromatin immunoprecipitation assays, kidney cell line, PMID 17704137
- CTNNB1 physically interacts with CSNK1A1 (physical interaction). coimmunoprecipitation, kidney cell line, PMID 17208333
- CTNNB1 physically interacts with CTNNA1 (physical interaction). coimmunoprecipitation, kidney cell line, PMID 15492215; pull down, PMID 7706414; two hybrid, PMID 15294866; coimmunoprecipitation, PMID 16184169
- CTNNB1 physically interacts with CTNNB1 (physical interaction). coimmunoprecipitation, kidney cell line, PMID 15492215; x-ray crystallography, PMID 14600025
- CTNNB1 physically interacts with Cdh1 (physical interaction). gst pull down, keratinocyte, PMID 10477752
- CTNNB1 physically interacts with DDX1 (physical interaction). coimmunoprecipitation, epithelial cell, colorectal adenocarcinoma cell line, PMID 16230076
- CTNNB1 physically interacts with DDX5 (physical interaction). coimmunoprecipitation, epithelial cell, colorectal adenocarcinoma cell line, PMID 16230076
- CTNNB1 physically interacts with DHX9 (physical interaction). coimmunoprecipitation, epithelial cell, colorectal adenocarcinoma cell line, PMID 16230076
- CTNNB1 physically interacts with DKK1 (physical interaction; DKK1 dna). chromatin immunoprecipitation assays, epithelial cell, colonic cancer cell line, PMID 17344318; cross-linking study, PMID 15592430
- CTNNB1 physically interacts with ERBB2 (physical interaction). coimmunoprecipitation, melanoma cell line, PMID 11245482; coimmunoprecipitation, gastric adenocarcinoma cell line, PMID 7999105; pull down, PMID 7702605; far western blotting, PMID 7702605
- CTNNB1 physically interacts with EZH2 (physical interaction). gst pull down, PMID 17502350; coimmunoprecipitation, epithelial cell, breast adenocarcinoma cell line, PMID 17502350; pull down, PMID 17502350
- CTNNB1 physically interacts with Erbb2ip (physical interaction). anti tag coimmunoprecipitation, kidney cell line, PMID 17100642
- CTNNB1 physically interacts with FUS (physical interaction). coimmunoprecipitation, epithelial cell, colorectal adenocarcinoma cell line, PMID 16230076; anti tag coimmunoprecipitation, kidney cell line, PMID 16230076; two hybrid, PMID 16230076
- CTNNB1 physically interacts with GEMIN5 (physical interaction). coimmunoprecipitation, epithelial cell, colorectal adenocarcinoma cell line, PMID 16230076
- CTNNB1 physically interacts with GOPC (physical interaction). anti tag coimmunoprecipitation, kidney cell line, PMID 16934893
- CTNNB1 physically interacts with GRIP1 (physical interaction). coimmunoprecipitation, epithelial cell, prostate adenocarcinoma cell, PMID 14638683
- CTNNB1 physically interacts with GSK3B (physical interaction). coimmunoprecipitation, epithelial cell, colorectal adenocarcinoma cell line, PMID 8638126; enzymatic study, PMID 10330181; enzymatic study, PMID 10074433; enzymatic study, PMID 19061640; enzymatic study, PMID 16039586; enzymatic study, PMID 19107203; enzymatic study, PMID 24451375; unspecified method, PMID 16039586; unspecified method, PMID 15829978
- CTNNB1 physically interacts with HDAC1 (physical interaction). anti tag coimmunoprecipitation, PMID 10958684
- CTNNB1 physically interacts with HNRNPA1 (physical interaction). coimmunoprecipitation, kidney cell line, PMID 15492215
- CTNNB1 physically interacts with HSP90AB1 (physical interaction). coimmunoprecipitation, kidney cell line, PMID 15492215
- CTNNB1 physically interacts with HSPA8 (physical interaction). coimmunoprecipitation, kidney cell line, PMID 15492215
- CTNNB1 physically interacts with HSPD1 (physical interaction). coimmunoprecipitation, kidney cell line, PMID 15492215
- CTNNB1 physically interacts with IGFBP2 (physical interaction; IGFBP2 dna). chromatin immunoprecipitation assays, epithelial cell, colorectal adenocarcinoma cell line, PMID 15735679; cross-linking study, PMID 15735679
- CTNNB1 physically interacts with JUN (physical interaction). chromatin immunoprecipitation assays, epithelial cell, colorectal cancer cell line, PMID 16007074; coimmunoprecipitation, epithelial cell, liver cancer cell, PMID 17146436; gst pull down, PMID 17146436
- CTNNB1 physically interacts with KANK1 (physical interaction). coimmunoprecipitation, renal cell carcinoma cell, PMID 16968744
- CTNNB1 physically interacts with KLK3 (physical interaction; KLK3 dna). chromatin immunoprecipitation assays, epithelial cell, prostate cancer cell line, PMID 14638683; cross-linking study, PMID 15829968
- CTNNB1 physically interacts with LEF1 (physical interaction). coimmunoprecipitation, epithelial cell, colorectal adenocarcinoma cell line, PMID 9419974; anti tag coimmunoprecipitation, kidney cell line, PMID 9419974; coimmunoprecipitation, epithelial cell, prostate adenocarcinoma cell, PMID 15684397; anti tag coimmunoprecipitation, kidney cell line, PMID 12077367; pull down, PMID 18077326; pull down, PMID 16510875; pull down, PMID 16510874; pull down, PMID 10890911; two hybrid, PMID 8757136; coimmunoprecipitation, PMID 15525529; pull down, PMID 15768032; pull down, PMID 15728254; anti tag coimmunoprecipitation, PMID 17517646
- CTNNB1 physically interacts with LRRC7 (physical interaction). anti tag coimmunoprecipitation, kidney cell line, PMID 17581699; gst pull down, renal glomerulus, PMID 17581699
- CTNNB1 physically interacts with LZTS2 (physical interaction). two hybrid, PMID 17000760; coimmunoprecipitation, epithelial cell, colorectal adenocarcinoma cell line, PMID 17000760; gst pull down, PMID 17000760
- CTNNB1 physically interacts with Lef1 (physical interaction). gst pull down, epithelial cell, colorectal adenocarcinoma cell line, PMID 8892228; pull down, PMID 19805379
- CTNNB1 physically interacts with MET (physical interaction). coimmunoprecipitation, epithelial cell, mammary gland, PMID 16909210
- CTNNB1 physically interacts with MITF (physical interaction). coimmunoprecipitation, melanoma cell line, PMID 17000761
- CTNNB1 physically interacts with MYC (physical interaction). chromatin immunoprecipitation assays, epithelial cell, colorectal adenocarcinoma cell, PMID 16574648
- CTNNB1 physically interacts with MYC (physical interaction). chromatin immunoprecipitation assays, epithelial cell, colorectal cancer cell line, PMID 16007074
- CTNNB1 physically interacts with NFKB1 (physical interaction). anti tag coimmunoprecipitation, kidney cell line, PMID 17704137; pull down, PMID 19358846; coimmunoprecipitation, PMID 15829968
- CTNNB1 physically interacts with NONO (physical interaction). coimmunoprecipitation, epithelial cell, colorectal adenocarcinoma cell line, PMID 16230076
- CTNNB1 physically interacts with PARP1 (physical interaction). coimmunoprecipitation, epithelial cell, colorectal adenocarcinoma cell line, PMID 16230076
- CTNNB1 physically interacts with POU3F2 (physical interaction; POU3F2 dna). chromatin immunoprecipitation assays, melanoma cell line, PMID 17000761
- CTNNB1 physically interacts with PRPF6 (physical interaction). coimmunoprecipitation, epithelial cell, colorectal adenocarcinoma cell line, PMID 16230076
- CTNNB1 physically interacts with PTEN (physical interaction). coimmunoprecipitation, epithelial cell, pancreatic ductal carcinoma cell, PMID 16219695
- CTNNB1 physically interacts with PTPN1 (physical interaction). coimmunoprecipitation, epithelial cell, colorectal adenocarcinoma cell line, PMID 17087658; pull down, PMID 12377785
- CTNNB1 physically interacts with PTPRF (physical interaction). coimmunoprecipitation, melanoma cell line, PMID 11245482; coimmunoprecipitation, epithelial cell, breast adenocarcinoma cell line, PMID 10187801; gst pull down, kidney cell line, PMID 10187801; pull down, PMID 9245795
- CTNNB1 physically interacts with PTPRU (physical interaction). anti tag coimmunoprecipitation, kidney cell line, PMID 16574648
- CTNNB1 physically interacts with RABAC1 (physical interaction). anti tag coimmunoprecipitation, kidney cell line, PMID 16930546
- CTNNB1 physically interacts with RBMX (physical interaction). coimmunoprecipitation, epithelial cell, colorectal adenocarcinoma cell line, PMID 16230076
- CTNNB1 physically interacts with RUVBL2 (physical interaction). gst pull down, PMID 11080158; coimmunoprecipitation, kidney cell line, PMID 11080158; coimmunoprecipitation, PMID 15829968; pull down, PMID 11080158
- CTNNB1 physically interacts with SERBP1 (physical interaction). coimmunoprecipitation, kidney cell line, PMID 15492215
- CTNNB1 physically interacts with SGK1 (physical interaction; SGK1 dna). chromatin immunoprecipitation assays, epithelial cell, colorectal adenocarcinoma cell line, PMID 15735679; cross-linking study, PMID 15735679
- CTNNB1 physically interacts with SLC9A3R1 (physical interaction). gst pull down, PMID 17242191; pull down, PMID 12830000
- CTNNB1 physically interacts with TUBA4A (physical interaction). coimmunoprecipitation, kidney cell line, PMID 15492215
- CTNNB1 physically interacts with VCL (physical interaction). coimmunoprecipitation, epithelial cell, breast adenocarcinoma cell line, PMID 9405455
- CTNNB1 physically interacts with YWHAQ (physical interaction). anti tag coimmunoprecipitation, kidney cell line, PMID 15492215; coimmunoprecipitation, kidney cell line, PMID 15492215
- Cleavage reaction involving CTNNB1 and Casp3 (cleavage; CTNNB1 as enzyme, Casp3 as enzyme target). protease assay, PMID 10481058
- Cleavage reaction involving CTNNB1 and Casp6 (cleavage; CTNNB1 as enzyme, Casp6 as enzyme target). protease assay, PMID 10481058
- Cleavage reaction involving CTNNB1 and Casp8 (cleavage; CTNNB1 as enzyme, Casp8 as enzyme target). protease assay, PMID 10481058
- Complex of 3 interactors (physical association). anti tag coimmunoprecipitation, epithelial cell, colorectal adenocarcinoma cell line, PMID 8638126
- Complex of 3 interactors (physical association). anti tag coimmunoprecipitation, epithelial cell, embryonic kidney cell line, PMID 12446687
- Complex of 3 interactors (physical association). coimmunoprecipitation, epithelial cell, cervical cancer cell line, PMID 11533658
- Complex of 3 interactors (physical association). coimmunoprecipitation, epithelial cell, embryonic kidney cell line, PMID 11734550
- Complex of 3 interactors (physical association). coimmunoprecipitation, epithelial cell, pancreatic adenocarcinoma cell line, PMID 16219695
- Complex of 3 interactors (physical association). coimmunoprecipitation, epithelial cell, pancreatic ductal carcinoma cell, PMID 16219695
- Complex of 3 interactors (physical association). coimmunoprecipitation, kidney cell line, PMID 10713156
- Complex of 3 interactors (physical association). x-ray crystallography, PMID 17052462
- Complex of 3 interactors (physical association; CDH1 dna). chromatin immunoprecipitation assays, epithelial cell, pancreatic ductal carcinoma cell, PMID 16219695
- Complex of 3 interactors (physical association; CDH1 dna). coimmunoprecipitation, epithelial cell, epidermis, PMID 16126725
- Complex of 3 interactors (physical interaction; TYR dna). chromatin immunoprecipitation assays, melanoma cell line, PMID 17000761
- Complex of 3 interactors (physical interaction; TYRP1 dna). chromatin immunoprecipitation assays, melanoma cell line, PMID 17000761
- Complex of 4 interactors (physical association). anti bait coimmunoprecipitation, astrocyte, glioma cell line, PMID 12377780
- Complex of 4 interactors (physical association). anti bait coimmunoprecipitation, neuroblastoma cell line, PMID 19043453
- Complex of 4 interactors (transcriptional regulation; MYC dna). chromatin immunoprecipitation assays, epithelial cell, breast adenocarcinoma cell line, PMID 17502350
- Complex of 5 interactors (physical interaction). anti tag coimmunoprecipitation, epithelial cell, epidermis, PMID 9700170
- ELAVL1 interacts with CTNNB1 (physical association). coimmunoprecipitation, epithelial cell, colorectal adenocarcinoma cell line, PMID 17040897
- EP300 physically interacts with CTNNB1 (physical interaction). coimmunoprecipitation, epithelial cell, colorectal adenocarcinoma cell line, PMID 11050151; pull down, PMID 11050151
- ERBB2IP physically interacts with CTNNB1 (physical interaction). peptide array, PMID 15123239; unspecified method, PMID 15123239
- FOS physically interacts with CTNNB1 (physical interaction). coimmunoprecipitation, epithelial cell, liver cancer cell, PMID 17146436; gst pull down, PMID 17146436
- GSK3B interacts with CTNNB1 (physical association). anti bait coimmunoprecipitation, PMID 17318191; coimmunoprecipitation, epithelial cell, mammary epithelial cell line, PMID 11154277; anti bait coimmunoprecipitation, pulmonary artery smooth muscle cell line, PMID 18952601; affinity chromatography technology, PMID 11251183; affinity chromatography technology, PMID 11835406; affinity chromatography technology, PMID 10228155; affinity chromatography technology, PMID 19576224; proximity ligation assay, PMID 25241761; anti tag coimmunoprecipitation, PMID 8638126; anti bait coimmunoprecipitation, PMID 8638126; affinity chromatography technology, PMID 23602568
- HIF1A interacts with CTNNB1 (physical association). coimmunoprecipitation, epithelial cell of lung, large cell neuroendocrine carcinoma cell, PMID 18593917
- HNRNPA2B1 physically interacts with CTNNB1 (physical interaction). coimmunoprecipitation, epithelial cell, colorectal adenocarcinoma cell line, PMID 16230076
- HNRNPM physically interacts with CTNNB1 (physical interaction). coimmunoprecipitation, epithelial cell, colorectal adenocarcinoma cell line, PMID 16230076
- IKBKB physically interacts with CTNNB1 (physical interaction). anti tag coimmunoprecipitation, fibroblast, kidney, PMID 11527961; gst pull down, PMID 11527961; pull down, PMID 11527961
- IL2 interacts with CTNNB1 (physical association; IL2 dna). chromatin immunoprecipitation assay, regulatory T cell, peripheral blood, PMID 23954131
- IL8 interacts with CTNNB1 (physical association). chromatin immunoprecipitation array, epithelial cell, colonic adenocarcinoma cell line, PMID 19173296
- IRF3 interacts with CTNNB1 (physical association). anti bait coimmunoprecipitation, epithelial cell, uterine endometrium, PMID 26100021; anti tag coimmunoprecipitation, epithelial cell, embryonic kidney cell line, PMID 23785285
- LDHB physically interacts with CTNNB1 (physical interaction). coimmunoprecipitation, kidney cell line, PMID 15492215
- LGALS3 interacts with CTNNB1 (physical association). anti bait coimmunoprecipitation, epithelial cell, large cell lung cancer cell line, PMID 25669973
- LGALS3 physically interacts with CTNNB1 (physical interaction). coimmunoprecipitation, epithelial cell, breast carcinoma cell, PMID 15374939
- MUC1 physically interacts with CTNNB1 (physical interaction). coimmunoprecipitation, epithelial cell, bronchial epithelial cell line, PMID 17524503; coimmunoprecipitation, T cell, T-lymphocyte cell line, PMID 14766232; pull down, PMID 11152665; pull down, PMID 9139698; pull down, PMID 12750561; pull down, PMID 9819408; pull down, PMID 11483589; affinity chromatography technology, PMID 11483589
- NEK2 physically interacts with CTNNB1 (physical interaction). coimmunoprecipitation, epithelial cell, cervical cancer cell line, PMID 18086858; anti tag coimmunoprecipitation, kidney cell line, PMID 18086858; enzymatic study, PMID 24501426; pull down, PMID 24501426
- PIN1 interacts with CTNNB1 (physical association). pull down, epithelial cell, cervical cancer cell line, PMID 11533658
- PITX2 interacts with CTNNB1 (physical association). pull down, PMID 15728254; affinity chromatography technology, PMID 12464179; proximity ligation assay, PMID 25241761
- PKD1 physically interacts with CTNNB1 (physical interaction). cosedimentation through density gradient, collecting duct, PMID 11113628; coimmunoprecipitation, collecting duct, PMID 11113628
- Phosphorylation of CTNNB1 by IKBKB (phosphorylation; IKBKB as enzyme, CTNNB1 as enzyme target). in-gel kinase assay, PMID 11527961
- Phosphorylation of CTNNB1 by AKT1 (phosphorylation reaction; AKT1 as enzyme, CTNNB1 as enzyme target). in-gel kinase assay, PMID 17287208
- Phosphorylation of CTNNB1 by CHUK (phosphorylation; CHUK as enzyme, CTNNB1 as enzyme target). in-gel kinase assay, epithelial cell, cervical cancer cell line, PMID 11527961
- Phosphorylation of CTNNB1 by AKT2 (phosphorylation reaction; AKT2 as enzyme, CTNNB1 as enzyme target). in-gel kinase assay, PMID 17287208
- Phosphorylation of CTNNB1 by MAPK9 (phosphorylation reaction; MAPK9 as enzyme, CTNNB1 as enzyme target). protein kinase assay, PMID 19667122
- Phosphorylation of CTNNB1 by MAPK8 (phosphorylation reaction; MAPK8 as enzyme, CTNNB1 as enzyme target). protein kinase assay, PMID 19667122
- Phosphorylation of CTNNB1 by PTPRF (phosphorylation; PTPRF as enzyme, CTNNB1 as enzyme target). gst pull down, kidney cell line, PMID 10187801
- RPLP2 physically interacts with CTNNB1 (physical interaction). coimmunoprecipitation, kidney cell line, PMID 15492215
- SDCBP physically interacts with CTNNB1 (physical interaction). coimmunoprecipitation, epithelial cell, breast adenocarcinoma cell line, PMID 11179419
- SMAD7 physically interacts with CTNNB1 (physical interaction). coimmunoprecipitation, epithelial cell, prostate adenocarcinoma cell, PMID 15684397
- SNRPD1 physically interacts with CTNNB1 (physical interaction). coimmunoprecipitation, kidney cell line, PMID 15492215
- SOX17 physically interacts with CTNNB1 (physical interaction). coimmunoprecipitation, epithelial cell, colorectal adenocarcinoma cell, PMID 15163629
- SPN physically interacts with CTNNB1 (physical interaction). coimmunoprecipitation, colonic cancer cell line, PMID 15003504
- TCF4 interacts with CTNNB1 (physical association). anti bait coimmunoprecipitation, PMID 17318191; anti bait coimmunoprecipitation, epithelial cell, breast adenocarcinoma cell line, PMID 18595660; affinity chromatography technology, PMID 15331612; affinity chromatography technology, PMID 18281465; anti bait coimmunoprecipitation, PMID 21103407; affinity chromatography technology, PMID 22155184; affinity chromatography technology, PMID 17072306; affinity chromatography technology, PMID 17050667; affinity chromatography technology, PMID 16230076; affinity chromatography technology, PMID 15525529; pull down, PMID 22699938; pull down, PMID 17875931; affinity chromatography technology, PMID 24798214; affinity chromatography technology, PMID 23449499
- WDHD1 interacts with CTNNB1 (physical association). anti bait coimmunoprecipitation, epithelial cell, colorectal adenocarcinoma cell line, PMID 15525529